RHEA:14193: 3-hydroxybenzoate 2-monooxygenase

Enzyme classification: EC 1.14.99.23, 3-hydroxybenzoate 2-monooxygenase
Equation: 3-hydroxybenzoate + AH2 + O2 = 2,3-dihydroxybenzoate + A + H2O
Participants:
- 3-hydroxybenzoate: CHEBI:16193; formula C7H5O3, charge -1; SMILES O=C([O-])c1cccc(O)c1
- AH2 [hydrogen donor]: CHEBI:17499; formula H2R, charge 0; SMILES [H]*[H]
- O2 [dioxygen]: CHEBI:15379; formula O2, charge 0; SMILES O=O
- 2,3-dihydroxybenzoate: CHEBI:36654; formula C7H5O4, charge -1; SMILES O=C([O-])c1cccc(O)c1O
- A [hydrogen acceptor]: CHEBI:13193; formula R, charge 0; SMILES *
- H2O [water]: CHEBI:15377; formula H2O, charge 0; SMILES O
Reaction SMILES (left to right): O=C([O-])C1=CC(O)=CC=C1.[H]*[H].O=O>>O=C([O-])C1=CC=CC(O)=C1O.*.[H]O[H]
Status: approved, chemically balanced.
Gene Ontology function: GO:0047563 3-hydroxybenzoate 2-monooxygenase activity
Cross-references: MetaCyc 3-HYDROXYBENZOATE-2-MONOOXYGENASE-RXN; KEGG R01508

Literature: PMID:7054148
